fumagillin
Rattus norvegicus, Comparative Toxicogenomics Database, MeSH C026211

Interactions in context:
- fumagillin inhibits the reaction [Diethylnitrosamine results in increased expression of BCL2 mRNA] (PMID 15682466)
- fumagillin promotes the reaction [Diethylnitrosamine results in increased expression of METAP2 mRNA] (PMID 15682466)
- fumagillin inhibits the reaction [Diethylnitrosamine results in increased activity of TERT protein] (PMID 15682466)
- fumagillin inhibits the reaction [Diethylnitrosamine results in increased expression of TERT mRNA] (PMID 15682466)
